UTS2-mediated vascular smooth muscle contraction via RHOA activation (Human)
Organism: Homo sapiens
Type: Gene Ontology causal activity model
Comment to reviewer: I'm not sure for the rhoa unit activity because rho is a GTPase, should I add GTP as ""has_input" ? and how to show that rhoa has ROCK2 as effector ?
Gene products: ARHGEF12, GNA13, MYL9, PPP1CB, PPP1R12A, RHOA, ROCK2, UTS2, UTS2R

Activities:
1. hormone activity, enabled by UTS2 [direct assay: PMID 10499587, PMID 11397774]
   input: UTS2R [PMID 10499587]
   occurs in: extracellular region [PMID 10499587]
   part of: Rho-activating G protein-coupled receptor signaling pathway (part of positive regulation of vascular associated smooth muscle contraction) [PMID 11397774]
   directly positively regulates (+) step 2 (UTS2R G protein-coupled receptor activity) [direct assay: PMID 10499587]
2. G protein-coupled receptor activity, enabled by UTS2R [direct assay: PMID 25183668]
   input: GNA13 [PMID 25183668]
   occurs in: plasma membrane (part of vascular associated smooth muscle cell) [PMID 27715446]
   part of: Rho-activating G protein-coupled receptor signaling pathway (part of positive regulation of vascular associated smooth muscle contraction) [GO_REF:0000036]
   directly positively regulates (+) step 3 (GNA13 G protein activity) [direct assay: PMID 25183668]
3. G protein activity, enabled by GNA13 [direct assay: PMID 9641916]
   input: ARHGEF12 [PMID 11094164]
   occurs in: cytoplasmic side of plasma membrane (part of vascular associated smooth muscle cell) [PMID 10747909]
   part of: Rho-activating G protein-coupled receptor signaling pathway (part of positive regulation of vascular associated smooth muscle contraction) [PMID 11094164]
   directly positively regulates (+) step 4 (ARHGEF12 guanyl-nucleotide exchange factor activity) [direct assay, sequence similarity: GO_REF:0000024, PMID 11094164]
   General: found by search annotation
4. guanyl-nucleotide exchange factor activity, enabled by ARHGEF12 [direct assay: PMID 11094164]
   input: RHOA [PMID 11094164]
   occurs in: cytoplasm (part of vascular associated smooth muscle cell) [PMID 23885121]
   part of: Rho-activating G protein-coupled receptor signaling pathway (part of positive regulation of vascular associated smooth muscle contraction) [PMID 11094164]
   directly positively regulates (+) step 5 (RHOA G protein activity) [direct assay, sequence similarity: GO_REF:0000024, PMID 11094164]
5. G protein activity, enabled by RHOA [sequence similarity: GO_REF:0000024]
   input: ROCK2 [GO_REF:0000024]
   occurs in: cytoplasmic side of plasma membrane (part of vascular associated smooth muscle cell) [PMID 1328215]
   part of: Rho-activating G protein-coupled receptor signaling pathway (part of positive regulation of vascular associated smooth muscle contraction) [GO_REF:0000024]
   directly positively regulates (+) step 6 (ROCK2 Rho-dependent protein serine/threonine kinase activity) [sequence similarity: GO_REF:0000024]
6. Rho-dependent protein serine/threonine kinase activity, enabled by ROCK2 [sequence similarity: GO_REF:0000024]
   input: PPP1R12A [GO_REF:0000024]
   occurs in: cytoplasm (part of vascular associated smooth muscle cell) [GO_REF:0000024]
   part of: positive regulation of vascular associated smooth muscle contraction [GO_REF:0000024]
   directly negatively regulates (-) step 7 (PPP1R12A myosin phosphatase regulator activity) [sequence similarity: GO_REF:0000024]
7. myosin phosphatase regulator activity, enabled by PPP1R12A [direct assay: PMID 20354225]
   input: PPP1CB [PMID 20354225]
   occurs in: stress fiber (part of vascular associated smooth muscle cell) [PMID 12923170]
   part of: negative regulation of vascular associated smooth muscle contraction [GO_REF:0000024]
   directly positively regulates (+) step 8 (PPP1CB myosin-light-chain-phosphatase activity) [direct assay, sequence similarity: GO_REF:0000024, PMID 20354225]
8. myosin-light-chain-phosphatase activity, enabled by PPP1CB [direct assay: PMID 20354225]
   input: MYL9 [PMID 20354225]
   occurs in: cytoplasm (part of vascular associated smooth muscle cell) [PMID 11739654]
   part of: negative regulation of vascular associated smooth muscle contraction [GO_REF:0000036]